EC 2.6.1.57: aromatic-amino-acid transaminase (BRENDA) (part 2 of 4)
Reaction: an aromatic amino acid + 2-oxoglutarate = an aromatic oxo acid + L-glutamate

Substrates and products (continued):
- L-phenylalanine + oxaloacetate -> phenylpyruvate + ?; Rosa hybrid cultivar [Hirata 2012]
- L-phenylalanine + oxaloacetate -> phenylpyruvate + L-aspartate; Rhizobium leguminosarum, Escherichia coli, Brevibacterium linens, Brevibacterium linens 47 [Perez-Galdona 1992, Mavrides 1987, Lee 1985]
- L-phenylalanine + oxaloacetate -> phenylpyruvate + L-aspartate (3.5% of activity with 2-oxoglutarate); Brevibacillus brevis [Kanda 1987]
- L-phenylalanine + pyruvate -> phenylpyruvate + L-alanine (2.1% of the activity with 2-oxoglutarate); Brevibacillus brevis [Kanda 1987]
- L-phenylalanine + pyruvate <=> phenylpyruvate + L-alanine; Candida albicans, Candida albicans ATCC MYA-2876 [Rzad 2015]
- L-phenylalanine methylester + 2-oxoglutarate -> 2-oxo-3-phenylpropanoate methylester + L-glutamate (aromatic aminotransferase from strain CB 6); Flavobacterium sp. [Beschle 1982]
- L-tryptophan + 2-oxoglutarate -> 3-indole-2-oxopropanoate + L-glutamate; Rhizobium leguminosarum, Methanococcus aeolicus, Thermococcus litoralis, Brevibacterium linens, Brevibacterium linens 47, Brevibacillus brevis, Klebsiella aerogenes, Flavobacterium sp., Candida maltosa, Bacillus subtilis, Escherichia coli, Azospirillum brasilense, Lactococcus lactis, Pyrococcus horikoshii, Pseudomonas stutzeri, Gluconacetobacter diazotrophicus, Pseudomonas stutzeri A15, Pyrococcus furiosus, Candida albicans, Candida albicans ATCC MYA-2876 [Perez-Galdona 1992, Andreotti 1994, Lee 1985, Kanda 1987, Paris 1981, Beschle 1982, Bode 1984, Mavrides 1978, Weigent 1976, Hayashi 1996, Soto-Urzua 1996, Gao 1998, Matsui 2000, Pedraza 2004, Andreotti 1995, Rzad 2015]
- L-tryptophan + 2-oxoglutarate -> 3-indole-2-oxopropanoate + L-glutamate (39.7% of activity with phenylalanine); Rattus norvegicus [Noguchi 1987]
- L-tryptophan + 2-oxoglutarate -> 3-indole-2-oxopropanoate + L-glutamate (at about 25% of the rate with L-phenylalanine); Rosa hybrid cultivar [Hirata 2012]
- L-tryptophan + 2-oxoglutarate <=> 3-indole-2-oxopropanoate + L-glutamate; Escherichia coli, Pyrococcus furiosus, Paracoccus denitrificans, Candida albicans, Candida albicans ATCC MYA-2876 [Mavrides 1975, Powell 1978, Andreotti 1994, Hayashi 1993, Kuramitsu 1985, Iwasaki 1994, Oue 1997, Rzad 2015]
- L-tryptophan + 2-oxoglutarate <=> 3-indole-2-oxopropanoate + L-glutamate (best amino donor, reverse reaction at 30% of the forward reaction, enzyme is able to transaminate alanine, arginine, aspartate, leucine and lysine to a lesser extent, enzyme uses oxaloacetate oxaloacetate and pyruvate as amino acceptors); Vigna radiata [Simpson 1997]
- L-tryptophan + 2-oxoglutarate <=> 3-indole-2-oxopropanoate + L-glutamate (weak activity); Escherichia coli [Mavrides 1987]
- L-tryptophan + indole pyruvate -> 3-indole-2-oxopropanoate + L-tryptophan; Candida maltosa [Bode 1984]
- L-tryptophan + oxaloacetate -> 3-indole-2-oxopropanoate + L-aspartate; Rhizobium leguminosarum, Escherichia coli, Brevibacterium linens, Klebsiella aerogenes, Candida maltosa [Perez-Galdona 1992, Mavrides 1987, Lee 1985, Paris 1981, Bode 1984]
- L-tryptophan + phenylpyruvate -> 3-indole-2-oxopropanoate + L-phenylalanine; Candida maltosa [Bode 1984]
- L-tyrosine + 2-oxoglutarate -> 4-hydroxyphenylpyruvate + L-glutamate; Flavobacterium sp., Bacillus subtilis, Candida albicans, Candida albicans ATCC MYA-2876 [Beschle 1982, Mavrides 1978, Weigent 1976, Rzad 2015]
- L-tyrosine + 2-oxoglutarate -> 4-hydroxyphenylpyruvate + L-glutamate (at about 25% of the rate with L-phenylalanine); Rosa hybrid cultivar [Hirata 2012]
- L-tyrosine + 2-oxoglutarate -> p-hydroxyphenylpyruvate + L-glutamate; Rhizobium leguminosarum, Methanococcus aeolicus, Thermococcus litoralis, Brevibacterium linens, Brevibacterium linens 47, Brevibacillus brevis, [Brevibacterium] flavum, Corynebacterium glutamicum, Corynebacterium ammoniagenes, Candida maltosa, Escherichia coli, Lactococcus lactis, Pyrococcus horikoshii, Pseudomonas stutzeri, Azospirillum brasilense, Gluconacetobacter diazotrophicus, Pseudomonas stutzeri A15, Pyrococcus furiosus [Perez-Galdona 1992, Andreotti 1994, Lee 1985, Kanda 1987, Fazel 1979, Bode 1984, Hayashi 1996, Gao 1998, Matsui 2000, Pedraza 2004, Andreotti 1995]
- L-tyrosine + 2-oxoglutarate -> p-hydroxyphenylpyruvate + L-glutamate (23.7% of activity with phenylalanine); Rattus norvegicus [Noguchi 1987]
- L-tyrosine + 2-oxoglutarate -> p-hydroxyphenylpyruvate + L-glutamate (best amino donor); Azospirillum brasilense [Soto-Urzua 1996]
- L-tyrosine + 2-oxoglutarate <=> 4-hydroxyphenylpyruvate + L-glutamate; Candida albicans [Rzad 2015]
- L-tyrosine + 2-oxoglutarate <=> p-hydroxyphenylpyruvate + L-glutamate; Escherichia coli, Pyrococcus furiosus, Paracoccus denitrificans [Mavrides 1975, Mavrides 1987, Andreotti 1994, Hayashi 1993, Kuramitsu 1985, Iwasaki 1994, Oue 1997]
- L-tyrosine + 2-oxoglutarate <=> p-hydroxyphenylpyruvate + L-glutamate (product: i.e. 3-(4-hydroxyphenyl)-2-oxobutanoate + L-Glu); Escherichia coli [Powell 1978]
- L-tyrosine + 2-oxoglutarate <=> p-hydroxyphenylpyruvate + L-glutamate (reverse reaction at 40% of the forward reaction); Vigna radiata [Simpson 1997]
- L-tyrosine + indole pyruvate -> 4-hydroxyphenylpyruvate + L-tryptophan; Candida maltosa [Bode 1984]
- L-valine + alpha-ketomethiobutyrate -> 3-methyl-2-oxo-butanoate + L-methionine; Crithidia fasciculata [Berger 1996]
- oxaloacetate + Asp -> Asp + oxaloacetate (aromatic aminotransferase AT-1); Pseudomonas aeruginosa [Whitaker 1982]
- oxaloacetate + Asp -> Asp + oxaloacetate (aromatic aminotransferase AT-2); Pseudomonas aeruginosa [Whitaker 1982]
- oxaloacetate + Glu -> Asp + 2-oxoglutarate (aromatic aminotransferase AT-1); Pseudomonas aeruginosa [Whitaker 1982]
- oxaloacetate + Glu -> Asp + 2-oxoglutarate (aromatic aminotransferase AT-2); Pseudomonas aeruginosa [Whitaker 1982]
- oxaloacetate + L-tryptophan -> L-aspartate + indolepyruvate (poor amine acceptor); Pantoea dispersa, Pantoea dispersa GPK [Kulkarni 2013]
- oxaloacetate + Phe -> Asp + phenylpyruvate (aromatic aminotransferase AT-1); Pseudomonas aeruginosa [Whitaker 1982]
- oxaloacetate + Phe -> Asp + phenylpyruvate (aromatic aminotransferase AT-2); Pseudomonas aeruginosa [Whitaker 1982]
- oxaloacetate + Tyr -> Asp + 4-hydroxyphenylpyruvate (aromatic aminotransferase AT-1); Pseudomonas aeruginosa [Whitaker 1982]
- oxaloacetate + Tyr -> Asp + 4-hydroxyphenylpyruvate (aromatic aminotransferase AT-2); Pseudomonas aeruginosa [Whitaker 1982]
- oxaloaspartate + Ile -> L-Asp + 3-methyl-2-oxo-pentanoate (at 2.5 mM, 7.1% of the amine donor activity of Phe); Pseudomonas putida [Szkop 2013]
- oxoglutarate + Ile -> L-Asp + 3-methyl-2-oxo-pentanoate (Ile, at 2.5 mM, 14.9% of the amine donor activity of Phe); Pseudomonas putida [Szkop 2013]
- p-aminophenylalanine + 2-oxoglutarate -> p-aminophenylpyruvate + L-glutamate (aromatic aminotransferase from strain CB 60 and CB 6); Flavobacterium sp. [Beschle 1982]
- p-aminophenylserine + 2-oxoglutarate -> 3-hydroxy-2-oxo-3-(p-aminophenyl)propanoic acid + L-glutamate (aromatic aminotransferase from strain CB 60 and CB 6); Flavobacterium sp. [Beschle 1982]
- p-aminophenylserinol + 2-oxoglutarate -> 3-(p-aminophenyl)-1,3-propanediol + L-glutamate (aromatic aminotransferase from strain CB 60 and CB 6); Flavobacterium sp. [Beschle 1982]
- p-nitrophenylserine + 2-oxoglutarate -> 3-hydroxy-2-oxo-3-(p-nitrophenyl)propanoic acid + L-glutamate (aromatic aminotransferase from strain CB 60 and CB 6); Flavobacterium sp. [Beschle 1982]
- phenylpyruvate + Asp -> Phe + 2-oxosuccinate (aromatic aminotransferase AT-1); Pseudomonas aeruginosa [Whitaker 1982]
- phenylpyruvate + Asp -> Phe + 2-oxosuccinate (aromatic aminotransferase AT-2); Pseudomonas aeruginosa [Whitaker 1982]
- phenylpyruvate + Glu -> Phe + 2-oxoglutarate (aromatic aminotransferase AT-1); Pseudomonas aeruginosa [Whitaker 1982]
- phenylpyruvate + Glu -> Phe + 2-oxoglutarate (aromatic aminotransferase AT-2); Pseudomonas aeruginosa [Whitaker 1982]
- phenylpyruvate + L-Asp -> Phe + oxaloacetate (Asp, at 2.5 mM, 62.8% of the amine donor activity of Phe); Pseudomonas putida [Szkop 2013]
- phenylpyruvate + L-Asp -> Phe + oxaloacetate (at 2.5 mM, 61.4% of the amine donor activity of Phe); Pseudomonas putida [Szkop 2013]
- phenylpyruvate + L-glutamate -> L-phenylalanine + 2-oxoglutarate; Candida albicans [Rzad 2015]
- phenylpyruvate + Phe -> Phe + phenylpyruvate (aromatic aminotransferase AT-1); Pseudomonas aeruginosa [Whitaker 1982]
- phenylpyruvate + Phe -> Phe + phenylpyruvate (aromatic aminotransferase AT-2); Pseudomonas aeruginosa [Whitaker 1982]
- phenylpyruvate + Tyr -> Phe + 3-(4-hydroxyphenyl)-2-oxopropanoic acid (aromatic aminotransferase AT-1); Pseudomonas aeruginosa [Whitaker 1982]
- phenylpyruvate + Tyr -> Phe + 3-(4-hydroxyphenyl)-2-oxopropanoic acid (aromatic aminotransferase AT-2); Pseudomonas aeruginosa [Whitaker 1982]
- phenylpyruvate + Tyr -> Phe + 4-hydroxyphenylpyruvate (phenylpyruvate, best amine acceptor. Tyr, at 2.5 mM, 83% of the amine donor activity of Phe); Pseudomonas putida [Szkop 2013]
- phenylpyruvate + Tyr -> Phe + 4-hydroxyphenylpyruvate (phenylpyruvate, best amine acceptor. Tyr, at 2.5 mM, 90% of the amine donor activity of Phe); Pseudomonas putida [Szkop 2013]
- prephenate + Asp -> arogenate + 2-oxosuccinate (aromatic aminotransferase AT-1); Pseudomonas aeruginosa [Whitaker 1982]
- prephenate + Asp -> arogenate + 2-oxosuccinate (aromatic aminotransferase AT-2); Pseudomonas aeruginosa [Whitaker 1982]
- prephenate + Glu -> arogenate + 2-oxoglutarate (aromatic aminotransferase AT-1); Pseudomonas aeruginosa [Whitaker 1982]
- prephenate + Glu -> arogenate + 2-oxoglutarate (aromatic aminotransferase AT-2); Pseudomonas aeruginosa [Whitaker 1982]
- prephenate + L-glutamate -> 1-carboxy-4-hydroxy-2,5-cyclohexadien-1-alanine + 2-oxoglutarate; Candida maltosa [Bode 1984]
- prephenate + L-glutamate -> 1-carboxy-4-hydroxy-2,5-cyclohexadien-1-alanine + 2-oxoglutarate (highest activity); [Brevibacterium] flavum, Corynebacterium glutamicum, Corynebacterium ammoniagenes [Fazel 1979]
- prephenate + L-tryptophan -> 1-carboxy-4-hydroxy-2,5-cyclohexadien-1-alanine + 3-indole-2-oxopropanoate; Candida maltosa [Bode 1984]
- prephenate + Phe -> arogenate + phenylpyruvate (aromatic aminotransferase AT-1); Pseudomonas aeruginosa [Whitaker 1982]
- prephenate + Phe -> arogenate + phenylpyruvate (aromatic aminotransferase AT-2); Pseudomonas aeruginosa [Whitaker 1982]
- prephenate + Tyr -> arogenate + 4-hydroxyphenylpyruvate (aromatic aminotransferase AT-1); Pseudomonas aeruginosa [Whitaker 1982]
- prephenate + Tyr -> arogenate + 4-hydroxyphenylpyruvate (aromatic aminotransferase AT-2); Pseudomonas aeruginosa [Whitaker 1982]
- pyruvate + L-tryptophan -> L-alanine + indolepyruvate (poor amine acceptor); Pantoea dispersa, Pantoea dispersa GPK [Kulkarni 2013]

Cofactors:
- addition of pyridoxal 5'-phosphate increases the activity of the purified enzyme only slightly; Vigna radiata [Simpson 1997]
- pyridoxal 5'-phosphate; Pyrococcus furiosus, Lactococcus lactis, Paracoccus denitrificans, Pyrococcus horikoshii, Cupriavidus necator, Shimwellia blattae, Escherichia coli [Andreotti 1994, Gao 1998, Okamoto 1999, Matsui 2000, Andreotti 1995, Andreessen 2017]
- pyridoxal 5'-phosphate (1 pyridoxal 5'-phosphate per subunit); Paracoccus denitrificans [Oue 1997]
- pyridoxal 5'-phosphate (Km: 0.001 mM, isoenzyme AAT I, 0.0005 mM, isoenzyme AAT II, AAT III); Candida maltosa [Bode 1984]
- pyridoxal 5'-phosphate (Km: 0.01 mM); Escherichia coli [Mavrides 1975]
- pyridoxal 5'-phosphate (Km: 0.025 mM); Bacillus subtilis [Weigent 1976]
- pyridoxal 5'-phosphate (PLP); Streptococcus mutans, Candida albicans [Cong 2019, Rzad 2018]
- pyridoxal 5'-phosphate (PLP, the enzyme binds the coenzyme forming a deprotonated internal aldimine in equilibrium with a protonated ketoenamine form); Aspergillus fumigatus [Dindo 2018]
- pyridoxal 5'-phosphate (Shiff base is formed between Lys258 of ArAT and pyridoxal 5'-phosphate); Escherichia coli [Iwasaki 1994]
- pyridoxal 5'-phosphate (a pyridoxal phosphate protein); Escherichia coli, Thermococcus litoralis, Brevibacterium linens, [Brevibacterium] flavum, Corynebacterium glutamicum, Corynebacterium ammoniagenes, Klebsiella aerogenes, Candida maltosa [Mavrides 1975, Mavrides 1987, Powell 1978, Andreotti 1994, Lee 1985, Hayashi 1993, Fazel 1979, Paris 1981, Bode 1984]
- pyridoxal 5'-phosphate (apoenzyme can be reactivated with pyridoxal 5'-phosphate to a maximum of 60-70% activity in the presence of 2-oxoglutarate); Escherichia coli [Powell 1978]
- pyridoxal 5'-phosphate (one mol of pyridoxal phosphate per subunit); Brevibacillus brevis [Kanda 1987]
- pyridoxal 5'-phosphate (sequence includes a aminotransferases family-I pyridoxal phosphate attachment site, SLSKrwLVpGWRLG); Rosa hybrid cultivar [Hirata 2012]
- pyridoxal 5'-phosphate (tightly bound to enzyme); Brevibacterium linens, Flavobacterium sp. [Lee 1985, Beschle 1982]
- pyridoxamine 5'-phosphate; Mus musculus, Trypanosoma brucei, Crithidia fasciculata [Berger 1996]

Activators (+):
- 2-oxoglutarate; Lactococcus lactis [Rijnen 2003]

Inhibitors (-):
- enzyme from strain CB 60 is not inhibited by cycloserine; Flavobacterium sp. [Beschle 1982]
- not inhibited by idoleacetic acid; Vigna radiata [Simpson 1997]
- (aminooxy)acetate (AOA, is a broad-spectrum inhibitor of pyridoxal phosphate-dependent enzymatic reactions, such as transaminations. AOA strongly inhibits the growth of Candida albicans in minimal medium with selected amino acids as the sole nitrogen source in an amino acid concentration-dependent manner; AOA, is a broad-spectrum inhibitor of pyridoxal phosphate-dependent enzymatic reactions, such as transaminations. AOA strongly inhibits the growth of Candida albicans in minimal medium with selected amino acids as the sole nitrogen source in an amino acid concentration-dependent manner; AOA, is a broad-spectrum inhibitor of pyridoxal phosphate-dependent enzymatic reactions, such as transaminations. AOA strongly inhibits the growth of Candida albicans in minimal medium with selected amino acids as the sole nitrogen source in an amino acid concentration-dependent manner); Candida albicans [Rzad 2018]
- 2,4,6-trichlorophenoxyacetic acid; Paracoccus denitrificans [Okamoto 1999]
- 3-(2-hydroxyphenyl)propionic acid; Paracoccus denitrificans [Okamoto 1999]
- 3-(2-methoxyphenyl)propionic acid; Paracoccus denitrificans [Okamoto 1999]
- 3-(3,4,5-trimethoxyphenyl)propionic acid; Paracoccus denitrificans [Okamoto 1999]
- 3-(3,4-dimethoxyphenyl)propionic acid; Paracoccus denitrificans [Okamoto 1999]
- 3-(3-methoxyphenyl)propionic acid; Paracoccus denitrificans [Okamoto 1999]
- 3-(4-hydroxyphenyl)propionic acid; Paracoccus denitrificans [Okamoto 1999]
- 3-(4-methoxyphenyl)propionic acid; Paracoccus denitrificans [Okamoto 1999]
- 3-(p-tolyl)propionic acid; Paracoccus denitrificans [Okamoto 1999]
- 3-cyclohexylpropionic acid; Paracoccus denitrificans [Okamoto 1999]
- 3-cyclopentylpropionic acid; Paracoccus denitrificans [Okamoto 1999]
- 3-indoleacetic acid; Paracoccus denitrificans [Okamoto 1999]
- 3-indolebutyric acid; Paracoccus denitrificans [Okamoto 1999]
- 3-indolepropionic acid; Paracoccus denitrificans [Okamoto 1999]
- 3-Phenylpropionic acid; Paracoccus denitrificans [Okamoto 1999]
- 4-(2-thienyl)butyric acid; Paracoccus denitrificans [Okamoto 1999]
- 4-(4-nitrophenyl)butyric acid; Paracoccus denitrificans [Okamoto 1999]
- 4-aminohydrocinnamic acid; Paracoccus denitrificans [Okamoto 1999]
- 4-cyclohexylbutyric acid; Paracoccus denitrificans [Okamoto 1999]
- 4-hydroxyphenylpyruvate (substrate inhibition); Candida maltosa [Bode 1984]
- 4-phenylbutyric acid; Paracoccus denitrificans [Okamoto 1999]
- 5-phenylvaleric acid; Paracoccus denitrificans [Okamoto 1999]
- Aminooxyacetate; Klebsiella aerogenes [Paris 1981]
- carbidopa (inhibitor of pyridoxal phosphate-dependent enzymes. almost complete inhibition at 0.5 mM); Rosa hybrid cultivar [Hirata 2012]
- cycloserine (0.15 mM, 89% inhibition of aromatic aminotransferase from strain CB 6); Flavobacterium sp. [Beschle 1982]
- cysteine; Methanococcus aeolicus [Xing 1974]
- Indole pyruvate (substrate inhibition); Candida maltosa [Bode 1984]
- indole-3-pyruvic acid (competitive inhibition); Azospirillum brasilense [Soto-Urzua 1996]
- Isonicotinohydrazide (36% inhibition of aromatic aminotransferase from strain CB 60, enzyme from strain CB 6 is not inhibited); Flavobacterium sp. [Beschle 1982]
- L-cysteine (10 mM); Methanococcus aeolicus [Xing 1974]
- methionine (10 mM, inhibits activity of isoenzyme ArAT-I with 1 mM tyrosine by 23%, isoenzyme ArAT-II is not affected); Methanococcus aeolicus [Xing 1974]
- phenylhydrazine; [Brevibacterium] flavum, Corynebacterium ammoniagenes, Corynebacterium glutamicum [Fazel 1979]
- phenylhydrazine (0.15 mM, 78% inhibition of aromatic aminotransferase from strain CB 60, 56% inhibition of enzyme from strain CB 6); Flavobacterium sp. [Beschle 1982]
- phenylpyruvate (substrate inhibition); Candida maltosa [Bode 1984]
- prephenate (substrate inhibition); Candida maltosa [Bode 1984]

Ki:
- 0.17 mM for indole-3-pyruvic acid; Azospirillum brasilense [Soto-Urzua 1996]
- 0.3 mM for 4-hydroxyphenylpyruvate (AAT III, substrate inhibition); Candida maltosa [Bode 1984]
- 0.3 mM for indolpyruvate (AAT I and III, substrate inhibition); Candida maltosa [Bode 1984]
- 0.3 mM for indolpyruvate (AAT I, substrate inhibition); Candida maltosa [Bode 1984]
- 0.4 mM for 4-hydroxyphenylpyruvate (AAT I, substrate inhibition); Candida maltosa [Bode 1984]
- 0.4 mM for prephenate (AAT I and III, substrate inhibition); Candida maltosa [Bode 1984]
- 0.4 mM for prephenate (AAT I, substrate inhibition); Candida maltosa [Bode 1984]
- 0.5 mM for phenylpyruvate (AAT I, substrate inhibition); Candida maltosa [Bode 1984]
- 0.5 mM for phenylpyruvate (AAT III, substrate inhibition); Candida maltosa [Bode 1984]
- 1.5 mM for indolpyruvate (AAT II, substrate inhibition); Candida maltosa [Bode 1984]
- 10 mM for 4-hydroxyphenylpyruvate (AAT II, substrate inhibition); Candida maltosa [Bode 1984]
- 15 mM for phenylpyruvate (AAT II, substrate inhibition); Candida maltosa [Bode 1984]
- 15 mM for prephenate (AAT II, substrate inhibition); Candida maltosa [Bode 1984]

KM:
- Km values of AAT I and II are very similar for a variety of substrates, Km values for AAT II are higher; Candida maltosa [Bode 1984]
- Km values of half-reactions; Escherichia coli [Hayashi 1993]
- 0.001 mM for pyridoxal 5'-phosphate (pH 8.6, 37°C, AAT I); Candida maltosa [Bode 1984]
- 0.01 mM for phenylpyruvate (pH 7.0, 22°C); Candida albicans [Rzad 2015]
- 0.016 mM for alpha-aminoadipate (pH and temperature not specified in the publication, with 2-oxoglutarate); Candida albicans [Rzad 2018]
- 0.017 mM for phenylpyruvate (pH and temperature not specified in the publication, with L-glutamate); Candida albicans [Rzad 2018]
- 0.02 mM for phenylpyruvate (cosubstrate glutamate); Klebsiella aerogenes [Paris 1981]
- 0.025 mM for pyridoxal 5'-phosphate (pH 7.5, 37°C); Bacillus subtilis [Weigent 1976]
- 0.026 mM for 4-hydroxyphenylpyruvate (pH and temperature not specified in the publication, with L-glutamate); Candida albicans [Rzad 2018]
- 0.03 mM for 4-hydroxyphenylpyruvate (pH 7.0, 22°C); Candida albicans [Rzad 2015]
- 0.032 mM for 4-hydroxyphenylpyruvate; Bacillus subtilis [Mavrides 1978]
- 0.032 mM for 4-hydroxyphenylpyruvate (pH 7.6, 37°C); Escherichia coli [Powell 1978]
- 0.042 mM for L-tyrosine (pH 7.6, 37°C); Escherichia coli [Powell 1978]
- 0.05 mM for 4-hydroxyphenylpyruvate (pH 8.6, 37°C, AAT I); Candida maltosa [Bode 1984]
- 0.05 mM for L-phenylalanine (pH 7.0, 22°C); Candida albicans [Rzad 2015]
- 0.053 mM for L-phenylalanine (pH and temperature not specified in the publication, with 2-oxoglutarate); Candida albicans [Rzad 2018]
- 0.056 mM for phenylpyruvate (pH 7.6, 37°C); Escherichia coli [Powell 1978]
- 0.059 mM for 3-(4-hydroxyphenyl)pyruvate (pH 8.0, 25°C, cosubstrate aspartate); Paracoccus denitrificans [Oue 1997]
- 0.06 mM for Indolepyruvate (pH 8.6, 37°C, AAT I); Candida maltosa [Bode 1984]
- 0.06 mM for L-phenylalanine (pH 7.6, 37°C); Escherichia coli [Powell 1978]
- 0.07 mM for L-phenylalanine; Vigna radiata [Simpson 1997]
- 0.079 mM for L-aspartate (at pH 7.4 and 30°C); Paracoccus denitrificans [Andreessen 2017]
- 0.08 mM for L-phenylalanine (cosubstrate 2-oxoglutarate); Klebsiella aerogenes [Paris 1981]
- 0.08 mM for L-phenylalanine (pH 7.6, 37°C, isoenzyme B2); Bacillus subtilis [Mavrides 1978]
- 0.08 mM for L-tyrosine; Vigna radiata [Simpson 1997]
- 0.08 mM for phenylpyruvate (pH 8.6, 37°C, AAT I); Candida maltosa [Bode 1984]
- 0.08 mM for prephenate (pH 8.6, 37°C, AAT I); Candida maltosa [Bode 1984]
- 0.083 mM for phenylpyruvate (pH 8.0, 25°C, cosubstrate aspartate); Paracoccus denitrificans [Oue 1997]
- 0.09 mM for L-tyrosine (pH and temperature not specified in the publication, with 2-oxoglutarate); Candida albicans [Rzad 2018]
- 0.095 mM for L-tryptophan; Vigna radiata [Simpson 1997]
- 0.1 mM for 2-oxoadipate (pH 7.0, 22°C); Candida albicans [Rzad 2015]
- 0.1 mM for 2-oxoadipate (pH and temperature not specified in the publication, with L-glutamate); Candida albicans [Rzad 2018]
- 0.1 mM for Indolepyruvate; Vigna radiata [Simpson 1997]
- 0.1 mM for L-tyrosine (pH 7.0, 22°C); Candida albicans [Rzad 2015]
- 0.11 mM for L-tyrosine (pH 8.0); Brevibacillus brevis [Kanda 1987]
- 0.12 mM for oxaloacetate (cosubstrate tryptophan); Klebsiella aerogenes [Paris 1981]
- 0.13 mM for 2-oxoadipate (pH and temperature not specified in the publication, with L-glutamate); Candida albicans [Rzad 2018]
- 0.14 mM for 2-oxoglutarate (pH 8.0, 25°C, cosubstrate tryptophan); Paracoccus denitrificans [Oue 1997]
- 0.14 mM for alpha-aminoadipate (pH 7.4, 25°C, recombinant enzyme, with cosubstrate L-glutamate); Aspergillus fumigatus [Dindo 2018]
- 0.14 mM for L-phenylalanine (pH 7.6, 37°C, isoenzyme A); Bacillus subtilis [Mavrides 1978]
- 0.15 mM for 2-oxoglutarate (pH 8.0); Brevibacillus brevis [Kanda 1987]
- 0.17 mM for L-phenylalanine (pH 8.0); Brevibacillus brevis [Kanda 1987]
- 0.18 mM for 2-oxoglutarate (pH 7.4, 25°C, recombinant enzyme, with cosubstrate L-tryptophan); Aspergillus fumigatus [Dindo 2018]
- 0.19 mM for L-tyrosine; Azospirillum brasilense [Soto-Urzua 1996]
- 0.21 mM for L-tryptophan (pH 8.0); Brevibacillus brevis [Kanda 1987]
- 0.23 mM for 2-oxoglutarate; Thermococcus litoralis [Andreotti 1994]
- 0.23 mM for 2-oxoglutarate (pH 7.6, 37°C); Escherichia coli [Powell 1978]
- 0.24 mM for L-phenylalanine (pH 7.0, 22°C); Candida albicans [Rzad 2015]
- 0.24 mM for L-phenylalanine (pH and temperature not specified in the publication); Candida albicans [Rzad 2018]
- 0.26 mM for L-phenylalanine (pH 8.0, 25°C); Escherichia coli [Hayashi 1993]
- 0.27 mM for 2-oxoglutarate (pH and temperature not specified in the publication); Candida albicans [Rzad 2018]
- 0.28 mM for L-glutamate (pH 7.6, 37°C); Escherichia coli [Powell 1978]
- 0.3 mM for 2-oxoglutarate (pH 7.5, 37°C, cosubstrate: L-tyrosine, aromatic aminotransferase II); Methanococcus aeolicus [Xing 1974]
- 0.31 mM for L-tyrosine (pH 7.6, 37°C, isoenzyme B2); Bacillus subtilis [Mavrides 1978]
- 0.32 mM for L-tyrosine (pH 8.0, 25°C, cosubstrate 2-oxoglutarate); Escherichia coli [Hayashi 1993]
- 0.33 mM for alpha-ketomethiobutyrate (37°C); Trypanosoma brucei, Crithidia fasciculata [Berger 1996]
- 0.33 mM for L-phenylalanine; Escherichia coli [Mavrides 1975]
- 0.33 mM for L-phenylalanine (pH 7.3, 37°C); Escherichia coli [Mavrides 1987]
- 0.35 mM for L-histidine; Azospirillum brasilense [Soto-Urzua 1996]
- 0.36 mM for L-5-fluorotryptophan; Azospirillum brasilense [Soto-Urzua 1996]
- 0.4 mM for 2-oxoglutarate (pH 7.5, 37°C, cosubstrate: L-tyrosine, aromatic aminotransferase I); Methanococcus aeolicus [Xing 1974]
- 0.4 mM for L-phenylalanine (pH 7.5, 37°C, aromatic aminotransferase I); Methanococcus aeolicus [Xing 1974]
- 0.4 mM for L-tyrosine (pH 8.6, 37°C, AAT I); Candida maltosa [Bode 1984]
- 0.41 mM for 2-oxoglutarate (pH and temperature not specified in the publication); Candida albicans [Rzad 2018]
- 0.43 mM for L-phenylalanine; Azospirillum brasilense [Soto-Urzua 1996]
- 0.44 mM for 2-oxoglutarate (pH 7.6, 78°C, isoenzyme ArAT-I); Thermococcus litoralis [Andreotti 1994]
- 0.44 mM for L-phenylalanine (pH 8.6, 37°C, AAT I); Candida maltosa [Bode 1984]
- 0.45 mM for L-arogenate (pH 8.6, 37°C, AAT I); Candida maltosa [Bode 1984]
- 0.46 mM for L-tyrosine (pH 7.0, 22°C); Candida albicans [Rzad 2015]
- 0.46 mM for L-tyrosine (pH and temperature not specified in the publication); Candida albicans [Rzad 2018]
- 0.49 mM for 2-oxoglutarate (pH 7.6, 78°C, isoenzyme ArAT-II); Thermococcus litoralis [Andreotti 1994]
- 0.5 mM for L-tryptophan (pH 7.6, 37°C); Escherichia coli [Powell 1978]
- 0.5 mM for L-tryptophan (pH 8.0, 25°C, cosubstrate 2-oxoglutarate); Escherichia coli [Hayashi 1993]
- 0.5 mM for L-tyrosine (pH 7.4, 25°C, recombinant enzyme, with cosubstrate 2-oxoglutarate); Aspergillus fumigatus [Dindo 2018]
- 0.54 mM for 2-oxoglutarate (cosubstrate phenylalanine); Rattus norvegicus [Noguchi 1987]
- 0.55 mM for L-phenylalanine (pH 7.6, 78°C, isoenzyme ArAT-I); Thermococcus litoralis [Andreotti 1994]
- 0.57 mM for L-tyrosine (37°C); Trypanosoma brucei, Crithidia fasciculata [Berger 1996]
- 0.58 mM for 2-oxoglutarate (cosubstrate L-tyrosine); Azospirillum brasilense [Soto-Urzua 1996]
- 0.58 mM for L-tyrosine (pH 7.6, 37°C, isoenzyme A); Bacillus subtilis [Mavrides 1978]
- 0.59 mM for 2-oxoglutarate (pH 8.0, 25°C, cosubstrate aspartate); Paracoccus denitrificans [Oue 1997]
- 0.59 mM for 2-oxoglutarate (pH 8.0, 25°C, cosubstrate tryptophan); Escherichia coli [Hayashi 1993]
- 0.6 mM for 2-oxoglutarate (pH 7.5, 37°C, cosubstrate: L-phenylalanine, aromatic aminotransferase I); Methanococcus aeolicus [Xing 1974]
- 0.6 mM for 2-oxoglutarate (pH 7.5, 37°C, cosubstrate: L-phenylalanine, aromatic aminotransferase II); Methanococcus aeolicus [Xing 1974]
- 0.6 mM for L-tryptophan (cosubstrate 2-oxoglutarate); Klebsiella aerogenes [Paris 1981]
- 0.62 mM for L-tyrosine; Escherichia coli [Mavrides 1975]
- 0.62 mM for L-tyrosine (pH 7.3, 37°C); Escherichia coli [Mavrides 1987]
- 0.68 mM for L-tryptophan (pH 8.0, 25°C, single-turnover, wild-type enzyme); Escherichia coli [Hayashi 1996]
- 0.7 mM for L-tryptophan (pH 8.5, 37°C); Brevibacterium linens [Lee 1985]
- 0.76 mM for 2-oxoglutarate (pH 7.6, 80°C); Pyrococcus furiosus [Andreotti 1994, Andreotti 1995]
- 0.8 mM for 2-oxoglutarate (pH 8.0, 25°C, cosubstrate aspartate); Escherichia coli [Hayashi 1993]
- 0.8 mM for hydroxyphenylpyruvate; Vigna radiata [Simpson 1997]
- 0.83 mM for L-tyrosine (pH 8.0, 25°C, single-turnover, wild-type enzyme); Escherichia coli [Hayashi 1996]
- 0.97 mM for 2-oxoglutarate (aromatic amino acid transferase from strain CB 6); Flavobacterium sp. [Beschle 1982]
- 1 mM for L-phenylalanine (pH 8.0, 25°C, single-turnover, wild-type enzyme); Escherichia coli [Hayashi 1996]
- 1 mM for L-tryptophan (pH 7.5, 37°C, aromatic aminotransferase I); Methanococcus aeolicus [Xing 1974]
- 1 mM for L-tyrosine (pH 7.5, 37°C, aromatic aminotransferase I); Methanococcus aeolicus [Xing 1974]
- 1.05 mM for L-tryptophan; Azospirillum brasilense [Soto-Urzua 1996]
- 1.07 mM for L-tryptophan (pH 7.0, 22°C); Candida albicans [Rzad 2015]
- 1.07 mM for L-tryptophan (pH and temperature not specified in the publication); Candida albicans [Rzad 2018]
- 1.15 mM for L-phenylalanine (pH 7.6, 80°C); Pyrococcus furiosus [Andreotti 1995]
- 1.15 mM for L-phenylalanine (pH 7.6, 80°C, cosubstrate 2-oxoglutarate); Pyrococcus furiosus [Andreotti 1994]
- 1.2 mM for L-5-methyltryptophan; Azospirillum brasilense [Soto-Urzua 1996]
- 1.2 mM for L-phenylalanine (pH 7.5, 37°C, aromatic aminotransferase II); Methanococcus aeolicus [Xing 1974]
- 1.3 mM for 2-oxoglutarate (pH 8.0, 25°C, cosubstrate tyrosine); Escherichia coli [Hayashi 1993]
- 1.3 mM for L-phenylalanine (pH 8.5, 37°C); Brevibacterium linens [Lee 1985]
- 1.31 mM for L-tryptophan (pH 7.6, 80°C, cosubstrate 2-oxoglutarate); Pyrococcus furiosus [Andreotti 1994]
- 1.31 mM for L-tyrosine (pH 7.6, 80°C); Pyrococcus furiosus [Andreotti 1995]
- 1.33 mM for L-phenylalanine (aromatic amino acid transferase from strain CB 6); Flavobacterium sp. [Beschle 1982]
- 1.37 mM for L-tryptophan (aromatic amino acid transferase from strain CB 6); Flavobacterium sp. [Beschle 1982]
- 1.4 mM for L-phenylalanine (pH 7.4, 25°C, recombinant enzyme, with cosubstrate 2-oxoglutarate); Aspergillus fumigatus [Dindo 2018]
- 1.4 mM for L-tryptophan (pH 8.0, 25°C, cosubstrate 2-oxoglutarate); Paracoccus denitrificans [Oue 1997]
- 1.4 mM for L-tyrosine (aromatic amino acid transferase from strain CB 6); Flavobacterium sp. [Beschle 1982]
- 1.4 mM for L-tyrosine (pH 8.5, 37°C); Brevibacterium linens [Lee 1985]
- 1.44 mM for 2-oxoglutarate (cosubstrate L-tryptophan); Azospirillum brasilense [Soto-Urzua 1996]
- 1.45 mM for L-tryptophan (pH 7.0, 22°C); Candida albicans [Rzad 2015]
- 1.47 mM for L-tryptophan (pH 7.6, 78°C, isoenzyme ArAT-I); Thermococcus litoralis [Andreotti 1994]
- 1.5 mM for L-methionine (pH 7.6, 37°C); Escherichia coli [Powell 1978]
- 1.55 mM for L-phenylalanine (pH 7.6, 78°C, isoenzyme ArAT-II); Thermococcus litoralis [Andreotti 1994]
- 1.64 mM for L-tryptophan (37°C); Trypanosoma brucei, Crithidia fasciculata [Berger 1996]
- 1.68 mM for L-tryptophan (pH and temperature not specified in the publication, with 2-oxoglutarate); Candida albicans [Rzad 2018]
- 1.7 mM for 2-oxoglutarate (aromatic amino acid transferase from strain CB 60); Flavobacterium sp. [Beschle 1982]
- 1.7 mM for 2-oxoglutarate (pH 8.0, 25°C, cosubstrate phenylalanine); Escherichia coli [Hayashi 1993]
- 1.8 mM for 2-oxoglutarate (pH 7.5, 37°C, cosubstrate: L-tryptophan, aromatic aminotransferase I); Methanococcus aeolicus [Xing 1974]
- 1.8 mM for L-aspartate (pH 8.0, 25°C, cosubstrate 2-oxoglutarate); Paracoccus denitrificans [Oue 1997]

References:
[Mavrides 1975] Mavrides, C.; Orr, W. Multispecific aspartate and aromatic amino acid aminotransferases in Escherichia coli (1975), J. Biol. Chem., 250, 4128-4133.
[Perez-Galdona 1992] Perez-Galdona, R.; Corzo, J.; Leon-Barrios, M.A.; Gutierrez-Navarro, A.M. Characterization of an aromatic amino acid aminotransferase from Rhizobium leguminosarum biovar trifolii (1992), Biochimie, 74, 539-544.
[Mavrides 1987] Mavrides, C. Transamination of aromatic amino acids in Escherichia coli (1987), Methods Enzymol., 142, 253-267.
[Noguchi 1987] Noguchi, T. Aromatic-amino-acid aminotransferase from small intestine (1987), Methods Enzymol., 142, 267-273.
[Powell 1978] Powell, J.T.; Morrison, J.F. The purification and properties of the aspartate aminotransferase and aromatic-amino-acid aminotransferase from Escherichia coli (1978), Eur. J. Biochem., 87, 391-400.
[Andreotti 1994] Andreotti, G.; Cubellis, M.V.; Nitti, G.; Sannia, G.; Mai, X.; Marino, G.; Adams, M.W.W. Characterization of aromatic aminotransferases from the hyperthermophilic archaeon Thermococcus litoralis (1994), Eur. J. Biochem., 220, 543-549.
[Lee 1985] Lee, C.W.; Desmazeaud, M.J. Partial purification and some properties of an aromatic-amino-acid and an aspartate aminotransferase in Brevibacterium linens 47 (1985), J. Gen. Microbiol., 131, 459-467.
[Kanda 1987] Kanda, M.; Hori, K.; Kurotsu, T.; Miura, S.; Saito, Y. Purification and properties of the aromatic amino acid aminotransferase from gramicidin S-producing Bacillus brevis (1987), J. Biochem., 101, 871-878.
[Hayashi 1993] Hayashi, H.; Inoue, K.; Nagata, T.; Kuramitsu, S.; Kagamiyama, H. Escherichia coli aromatic amino acid aminotransferase: characterization and comparison with aspartate aminotransferase (1993), Biochemistry, 32, 12229-12239.
[Kuramitsu 1985] Kuramitsu, S.; Inoue, K.; Ogawa, H.; Kagamiyama, H. Aromatic amino acid aminotransferase of Escherichia coli: nucleotide sequence of the tyrB gene (1985), Biochem. Biophys. Res. Commun., 133, 134-139.
[Fazel 1979] Fazel, A.M.; Jensen, R.A. Aromatic aminotransferases in coryneform bacteria (1979), J. Bacteriol., 140, 580-587.
[Paris 1981] Paris, C.G.; Magasanik, B. Purification and properties of aromatic amino acid aminotransferase from Klebsiella aerogenes (1981), J. Bacteriol., 145, 266-271.
[Beschle 1982] Beschle, H.G.; Süssmuth, R.; Lingens, F. Properties of aromatic-amino-acid aminotransferases from two chloramphenicol-resistant Flavobacteria (1982), Hoppe-Seyler's Z. Physiol. Chem., 363, 1365-1375.
[Bode 1984] Bode, R.; Birnbaum, D. Charakterisierung von drei aromatischen Aminotransferasen aus Candida maltosa (1984), Z. Allg. Mikrobiol., 24, 67-75.
[Mavrides 1978] Mavrides, C.; Comberton, M. Aminotransferases for aromatic amino acids and aspartate in Bacillus subtilis (1978), Biochim. Biophys. Acta, 524, 60-67.
[Weigent 1976] Weigent, D.A.; Nester, E.W. Purification and properties of two aromatic aminotransferases in Bacillus subtilis (1976), J. Biol. Chem., 251, 6974-6980.
[Xing 1974] Xing, R.; Whitman, W.B. Characterization of amino acid aminotransferases of Methanococcus aeolicus (1974), J. Bacteriol., 174, 541-548.
[Iwasaki 1994] Iwasaki, M.; Hayashi, H.; Kagamiyama, H. Protonation state of the active-site Schiff base of aromatic amino acid aminotransferase: modulation by binding of ligands and implications for its role in catalysis (1994), J. Biochem., 115, 156-161.
[Hayashi 1996] Hayashi, H.; Inoue, K.; Mizuguchi, H.; Kagamiyama, H. Analysis of the substrate-recognition mode of aromatic amino acid aminotransferase by combined use of quasisubstrates and site-directed mutagenesis: systematic hydroxy-group addition/deletion studies to probe the enzyme-substrate interactions (1996), Biochemistry, 35, 6754-6761.
[Berger 1996] Berger, B.J.; Dai, W.W.; Wang, H.; Stark, R.E.; Cerami, A. Aromatic amino acid transamination and methionine recycling in trypanosomatids (1996), Proc. Natl. Acad. Sci. USA, 93, 4126-4130.
[Soto-Urzua 1996] Soto-Urzua, L.; Xochinua-Corona, Y.G.; Flores-Encarnacion, M.; Baca, B.E. Purification and properties of aromatic amino acid aminotransferases from Azospirillum brasilense UAP 14 strain (1996), Can. J. Microbiol., 42, 294-298.
[Simpson 1997] Simpson, R.M.; Nonhebel, H.M.; Christie, D.L. Partial purification and characterization of an aromatic amino acid aminotransferase from mung bean (1997), Planta, 201, 71-77.
[Oue 1997] Oue, S.; Okamoto, A.; Nakai, Y.; Nakahira, M.; Shibatani, T.; Hayashi, H.; Kagamiyama, H. Paracoccus denitrificans aromatic amino acid aminotransferase: a model enzyme for the study of dual substrate recognition mechanism (1997), J. Biochem., 121, 161-171.
[Gao 1998] Gao, S.; Steele, J.L. Purification and characterization of oligomeric species of an aromatic amino acid aminotransferase from Lactococcus lactis subsp. lactis S3 (1998), J. Food Biochem., 22, 197-211.
[Okamoto 1999] Okamoto, A.; Ishii, S.; Hirotsu, K.; Kagamiyama, H. The active site of Paracoccus denitrificans aromatic amino acid aminotransferase has contrary properties: flexibility and rigidity (1999), Biochemistry, 38, 1176-1184.
[Matsui 2000] Matsui, I.; Matsui, E.; Sakai, Y.; Kikuchi, H.; Kawarabayasi, Y.; Ura, H.; Kawaguchi, S.I.; Kuramitsu, S.; Harata, K. The molecular structure of hyperthermostable aromatic aminotransferase with novel substrate specificity from Pyrococcus horikoshii (2000), J. Biol. Chem., 275, 4871-4879.
[Pedraza 2004] Pedraza, R.O.; Ramirez-Mata, A.; Xiqui, M.L.; Baca, B.E. Aromatic amino acid aminotransferase activity and indole-3-acetic acid production by associative nitrogen-fixing bacteria (2004), FEMS Microbiol. Lett., 233, 15-21.
[Rijnen 2003] Rijnen, L.; Yvon, M.; van Kranenburg, R.; Courtin, P.; Verheul, A.; Chambellon, E.; Smit, G. Lactococcal aminotransferases AraT and BcaT are key enzymes for the formation of aroma compounds from amino acids in cheese (2003), Int. Dairy J., 13, 805-812.
[Whitaker 1982] Whitaker, R.J.; Gaines, C.G.; Jensen, R.A. A multispecific quintet of aromatic aminotransferases that overlap different biochemical pathways in Pseudomonas aeruginosa (1982), J. Biol. Chem., 257, 13550-13556.
[Andreotti 1995] Andreotti, G.; Cubellis, M.V.; Nitti, G.; Sannia, G.; Mai, X.; Adams, M.W.; Marino, G. An extremely thermostable aromatic aminotransferase from the hyperthermophilic archaeon Pyrococcus furiosus (1995), Biochim. Biophys. Acta, 1247, 90-96.
[Hirata 2012] Hirata, H.; Ohnishi, T.; Ishida, H.; Tomida, K.; Sakai, M.; Hara, M.; Watanabe, N. Functional characterization of aromatic amino acid aminotransferase involved in 2-phenylethanol biosynthesis in isolated rose petal protoplasts (2012), J. Plant Physiol., 169, 444-451.
[Rzad 2015] Rzad, K.; Gabriel, I. Characterization of two aminotransferases from Candida albicans (2015), Acta Biochim. Pol., 62, 903-912.
[Szkop 2013] Szkop, M.; Bielawski, W. TyrB-2 and phhC genes of Pseudomonas putida encode aromatic amino acid aminotransferase isozymes: Evidence at the protein level (2013), Amino Acids, 45, 351-358.
[Kulkarni 2013] Kulkarni, G.B.; Nayak, A.S.; Sajjan, S.S.; Oblesha, A.; Karegoudar, T.B. Indole-3-acetic acid biosynthetic pathway and aromatic amino acid aminotransferase activities in Pantoea dispersa strain GPK (2013), Lett. Appl. Microbiol., 56, 340-347.
[Cong 2019] Cong, X.; Li, X.; Li, S. Crystal structure of the aromatic-amino-acid aminotransferase from Streptococcus mutans (2019), Acta Crystallogr. Sect. F, 75, 141-146 .
[Andreessen 2017] Andreessen, C.; Gerlt, V.; Steinbuechel, A. Conversion of cysteine to 3-mercaptopyruvic acid by bacterial aminotransferases (2017), Enzyme Microb. Technol., 99, 38-48 .
[Dindo 2018] Dindo, M.; Costanzi, E.; Pieroni, M.; Costantini, C.; Annunziato, G.; Bruno, A.; Keller, N.P.; Romani, L.; Zelante, T.; Cellini, B. Biochemical characterization of Aspergillus fumigatus AroH, a putative aromatic amino acid aminotransferase (2018), Front. Mol. Biosci., 5, 104 .
[Rzad 2018] Rzad, K.; Milewski, S.; Gabriel, I. Versatility of putative aromatic aminotransferases from Candida albicans (2018), Fungal Genet. Biol., 110, 26-37 .